One subsystem of iECH74115_1262, a genome-scale metabolic model of Escherichia coli O157:H7 str. EC4115: 27 reactions and 34 genes.

- Trans-Aconitate <-> Cis-Aconitate in the cytosol. Aconitate isomerase (spontaneous) (EC 5.3.3.7), spontaneous (no gene).
- Trans-Aconitate + S-Adenosyl-L-methionine -> E-3-carboxy-2-pentenedioate 6-methyl ester + S-Adenosyl-L-homocysteine in the cytosol. Trans-aconitate methyltransferase (EC 2.1.1.144), encoded by tam [ECH74115_2132].
- Applipoprotein + Phosphatidylethanolamine (dihexadecanoyl, n-C16:0) -> 2-Acyl-sn-glycero-3-phosphoethanolamine (n-C16:0) + Lipoprotein in the periplasm. Apolipoprotein N-acyltransferase (phosphatidylethanolamine, periplasm), encoded by lnt [ECH74115_0749] and lpp [ECH74115_2391].
- Applipoprotein + Phosphatidylglycerol (dihexadecanoyl, n-C16:0) -> 2-Acyl-sn-glycero-3-phosphoglycerol (n-C16:0) + Lipoprotein in the periplasm. Apolipoprotein N-acyltransferase (phosphatidylglycerol, periplasm), encoded by lnt [ECH74115_0749] and lpp [ECH74115_2391].
- ATP + CO2 + Ammonium <-> ADP + Carbamoyl phosphate + 2 H+ in the cytosol. Carbamate kinase (EC 2.7.2.2), encoded by arcC [ECH74115_0622] or ECH74115_0388 or ECH74115_4164.
- Choline + NAD+ -> Betaine aldehyde + H+ + NADH in the cytosol. Choline dehydrogenase (EC 1.1.1.1), encoded by betA [ECH74115_0373].
- Betaine aldehyde + H2O + NAD+ -> Glycine betaine + 2 H+ + NADH in the cytosol. Betaine-aldehyde dehydrogenase (EC 1.2.1.8), encoded by betB [ECH74115_0374].
- Betaine aldehyde + H2O + NADP+ -> Glycine betaine + 2 H+ + NADPH in the cytosol. Betaine-aldehyde dehydrogenase (EC 1.2.1.8), encoded by betB [ECH74115_0374].
- 2 Hydrogen peroxide -> 2 H2O + O2 in the cytosol. Catalase (EC 1.11.1.21, 1.11.1.6), encoded by katE [ECH74115_2450] or katG [ECH74115_5403]. Closed in the default model.
- Hydrogen cyanide + Thiosulfate -> H+ + Sulfite + Thiocyanate in the cytosol. Cyanide sulfurtransferase (EC 2.8.1.1), encoded by glpE [ECH74115_4733].
- Periplasmic protein disulfide isomerase I (reduced) [periplasm] + Ubiquinone-8 [cytosol] -> Periplasmic protein disulfide isomerase I (oxidized) [periplasm] + Ubiquinol-8 [cytosol]. DsbA protein reoxidation reaction (aerobic), encoded by dsbA [ECH74115_5300] and dsbB [ECH74115_1672].
- Periplasmic protein disulfide isomerase I (reduced) [periplasm] + Menaquinone 8 [cytosol] -> Periplasmic protein disulfide isomerase I (oxidized) [periplasm] + Menaquinol 8 [cytosol]. DsbA protein reoxidation reaction (anaerobic), encoded by dsbA [ECH74115_5300] and dsbB [ECH74115_1672].
- Protein disulfide isomerase II (oxidized) + 2 Reduced glutathione -> Protein disulfide isomerase II (reduced) + Oxidized glutathione in the periplasm. DsbC:glutathione thiotransferase, encoded by dsbC [ECH74115_4184].
- Fused thiol:disulfide interchange protein (oxidized) + Reduced thioredoxin -> Fused thiol:disulfide interchange protein (reduced) + Oxidized thioredoxin in the cytosol. DsbD reductase, encoded by (dsbD [ECH74115_5652] and ECH74115_3819) or (dsbD [ECH74115_5652] and trx [ECH74115_5214]).
- Periplasmic disulfide isomerase/thiol-disulphide oxidase (oxidized) + 2 Reduced glutathione -> Periplasmic disulfide isomerase/thiol-disulphide oxidase (reduced) + Oxidized glutathione in the periplasm. DsbG:glutathione thiotransferase, encoded by dsbG [ECH74115_0690].
- 2 Flavodoxin semi oxidized + NADPH -> 2 Flavodoxin reduced + H+ + NADP+ in the cytosol. Flavodoxin reductase (NADPH), encoded by (fldA [ECH74115_0779] and fpr [ECH74115_5379]) or (fldB [ECH74115_4186] and fpr [ECH74115_5379]).
- Glutaredoxin (oxidized) + 2 Reduced glutathione -> Glutaredoxin (reduced) + Oxidized glutathione in the cytosol. Glutaredoxin reductase (EC 1.8.4.2), encoded by grxB [ECH74115_1443] or grxC [ECH74115_4983] or ECH74115_2366 or grxA [ECH74115_1003].
- 2 Reduced glutathione + Hydrogen peroxide -> Oxidized glutathione + 2 H2O in the cytosol. Glutathione peridoxase (EC 1.11.1.9), encoded by btuE [ECH74115_2428].
- CO2 + H2O <-> H+ + Bicarbonate in the cytosol. HCO3 equilibration reaction (EC 4.2.1.1), encoded by can [ECH74115_0134] or cynT [ECH74115_0412].
- Oxalureate + Phosphate -> Carbamoyl phosphate + Oxamate in the cytosol. Oxamate transcarbamoylase (EC 2.1.3.5), no gene assigned.
- H2O + Phosphonate -> Hydrogen + Phosphate in the periplasm. Phosphonate hydrogenase (periplasm), encoded by phoA [ECH74115_0457].
- ATP + H2O + Selenide -> AMP + Phosphate + Selenophosphate in the cytosol. Selenophosphate synthase (EC 2.7.9.3), encoded by selD [ECH74115_2484].
- 2 H+ + 2 Superoxide anion -> Hydrogen peroxide + O2 in the cytosol. Superoxide dismutase (EC 1.15.1.1), encoded by sodA [ECH74115_5362] or sodB [ECH74115_2368]. Closed in the default model.
- 2 H+ + 2 Superoxide anion -> Hydrogen peroxide + O2 in the periplasm. Superoxide dismutase (EC 1.15.1.1), encoded by sodC [ECH74115_2358]. Closed in the default model.
- Hydrogen peroxide + Reduced thioredoxin -> 2 H2O + Oxidized thioredoxin in the cytosol. Hydrogen peroxide reductase (thioredoxin) (EC 1.11.1.15, 1.11.1.16), encoded by (bcp [ECH74115_3702] and trx [ECH74115_5214]) or (bcp [ECH74115_3702] and ECH74115_3819) or btuE [ECH74115_2428].
- 2 H2O + O2 + Urate -> Allantoin + CO2 + Hydrogen peroxide in the cytosol. Uricase (EC 1.7.3.3), no gene assigned.
- Flavodoxin (oxidized) - obsolete + H+ + NADPH -> Flavodoxin (reduced) - obsolete + NADP+ in the cytosol. Flavodoxin reductase (NADPH) (EC 1.19.1.1), encoded by (fldA [ECH74115_0779] and fpr [ECH74115_5379]) or (fldB [ECH74115_4186] and fpr [ECH74115_5379]).

Genes: tam, lnt, lpp, arcC, ECH74115_0388, ECH74115_4164, betB, betA, katE, katG, glpE, dsbA, dsbB, dsbC, dsbD, ECH74115_3819, trx, dsbG, fldA, fpr, fldB, grxB, grxC, ECH74115_2366, grxA, btuE, can, cynT, phoA, selD, sodA, sodB, sodC, bcp

Subsystem: Unassigned